Relations of Homo sapiens TRIM28 in PhosphoSitePlus, through Pathway Commons

TRIM28 has its phosphorylation controlled by ATM [PMID 16862143, 16964243, 17525332, 17942393, 18452278, 18657500 and 43 more]; CHEK1 [PMID 15302935, 16083285, 16964243, 17287340, 17446864, 17494752 and 84 more]; CHEK2 [PMID 15302935, 16083285, 16964243, 17287340, 17446864, 17494752 and 84 more]; EIF2AK2 [PMID 15302935, 16083285, 16964243, 17287340, 17446864, 17494752 and 84 more]; LYN [PMID 17360941, 20007894, 20562096, 20736484, 21394647, 21437283 and 7 more]; MAPK14 [PMID 15302935, 16083285, 16964243, 17287340, 17446864, 17494752 and 84 more]; MAPKAPK2 [PMID 15302935, 16083285, 16964243, 17287340, 17446864, 17494752 and 84 more]; PRKDC [PMID 16862143, 16964243, 17525332, 17942393, 18452278, 18657500 and 42 more]; RIPK3 [PMID 15302935, 16083285, 16964243, 17287340, 17446864, 17494752 and 84 more].